A model for ligand concentration–dependent dual endocytic trafficking of EGFR
Ligand-activated epidermal growth factor receptor (EGFR) signaling governs endocytic trafficking of unliganded receptor monomers by non-canonical phosphorylation. Tomohiro Tanaka, et al. J Biol Chem. 2018 Feb 16;293(7):2288-2301. PMC5818182, F9

A model for ligand concentration–dependent dual endocytic trafficking of EGFR. Ligand binding induces dimerization of cell-surface EGFR and tyrosine phosphorylation-dependent endocytosis (canonical endocytosis, shown in red). In addition, canonically activated EGFR induces p38 activation, which leads to serine/threonine phosphorylation– and clathrin-dependent endocytosis of monomeric EGFR (non-canonical pathway, shown in green). Thus, ligand-induced EGFR trafficking involves the complex parallel events of canonical and non-canonical endocytosis, which are balanced by the ligand concentration, reflecting the initial ligand occupation rate. Under low-ligand conditions, a large amount of ligand-unbound EGFR is internalized via the non-canonical pathway and then recycled back to the cell surface. Conversely, ligand-occupied EGFR is internalized mainly via the canonical pathway under high-ligand conditions, which is preferentially sorted to the lysosome for degradation. CME, clathrin-mediated endocytosis; CIE, clathrin-independent endocytosis.
